MNXR120101: reaction in the MetaNetX namespace

Reaction: H2O2 + L-topaquinone residue = 2 O2 + Protein tyrosine
Not balanced or not checked.

The same reaction in each source database:
- MetaCyc RXN-16454: a [protein]-L-tyrosine + 2 dioxygen => topaquinone + hydrogen peroxide + H+
